MNXR183058: reaction in the MetaNetX namespace

Reaction: UDP (MNXM1102128) + Type II B antigen (MNXM736103) = UDP-alpha-D-galactose (MNXM1104754) + IV2Fuc-nLc4Cer (MNXM735737)
Not balanced or not checked.

The same reaction in each source database:
- ModelSEED rxn39591: UDP-galactose + IV2Fuc-nLc4Cer = UDP + Type II B antigen
